# Iptacopan (USAN/INN)
KEGG drug D12251

## Properties
  Formula: C25H30N2O4
  Exact mass: 422.2206
  Mol weight: 422.52

## Efficacy
  Complement factor B inhibitor

## Targets
  CFB

## Pathways of the targets
  Complement and coagulation cascades (hsa04610)

## Metabolism
  Enzyme: CYP2C8
  Transporter: SLCO1B1, SLCO1B3

## Interactions
  CYP induction: CYP3A4
  CYP inhibition: CYP2C8

## Class
  Metabolizing enzyme substrate
  DG02918  CYP2C8 substrate
  Metabolizing enzyme inhibitor
  DG01641  CYP2C8 inhibitor
  Metabolizing enzyme inducer
  DG02853  CYP3A/CYP3A4 inducer
  DG01635  CYP3A4 inducer
  Transporter substrate
  DG02856  SLCO1B1 substrate
  DG02932  SLCO1B3 substrate

## Classification
  Anatomical Therapeutic Chemical (ATC) classification > L ANTINEOPLASTIC AND IMMUNOMODULATING AGENTS > L04 IMMUNOSUPPRESSANTS > L04A IMMUNOSUPPRESSANTS > L04AJ Complement inhibitors > L04AJ08 Iptacopan
  Drug groups > Metabolizing enzyme substrate > DG02918  CYP2C8 substrate > DG03207  Iptacopan
  Drug groups > Metabolizing enzyme inhibitor > DG01641  CYP2C8 inhibitor > DG03207  Iptacopan
  Drug groups > Metabolizing enzyme inducer > DG02853  CYP3A/CYP3A4 inducer > DG01635  CYP3A4 inducer > DG03207  Iptacopan
  Drug groups > Transporter substrate > DG02856  SLCO1B1 substrate > DG03207  Iptacopan
  Drug groups > Transporter substrate > DG02932  SLCO1B3 substrate > DG03207  Iptacopan
  Target-based classification of drugs > Peptidases and inhibitors > Serine peptidases > Chymotrypsin family > CFB
  Drug metabolizing enzymes and transporters [br08309.html] > Drug metabolizing enzymes
  Drug metabolizing enzymes and transporters [br08309.html] > Drug transporters

## Comment
  Treatment of nephropathy, glomerulopathy, paroxysmal nocturnal hemoglobinuria and other conditions
  ATC code: L04AJ08
  Chemical structure group: DG03207
  Product (DG03207): D12252<JP/US>

## Cross-references
  CAS: 1644670-37-0
  PubChem: 497620664
  ChEBI: 229652
